MGAT4A (Homo sapiens): relations recorded in Comparative Toxicogenomics Database
Pathway Commons computed the links between genes from records about chemicals. Many just mean that two genes share a chemical or a treatment in the cited papers.

MGAT4A has its expression controlled by NOG [PMID 27188386]; TGFB1 [PMID 30165855].
MGAT4A is affected by 17beta-estradiol [PMID 21185374, 30165855]; Delta(9)-tetrahydrocannabinol [PMID 32103029]; FR900359 [PMID 37730182]; N(alpha)-methyl-L-tryptophan [PMID 31054353]; Resveratrol [PMID 26667767]; S-(1,2-dichlorovinyl)-L-cysteine [PMID 35811015]; Vincristine [PMID 23649840]; aflatoxin B1 [PMID 22100608, 30157460]; all-trans-retinoic acid [PMID 23724009, 33167477]; amiodarone [PMID 19774075]; benzo[a]pyrene [PMID 27901495]; benzo[e]pyrene [PMID 30157460]; carbamazepine [PMID 25979313]; cobalt dichloride [PMID 19320972, 20105288]; cyclosporin A [PMID 25562108, 27989131]; dicrotophos [PMID 28302478]; dorsomorphin [PMID 27188386]; doxorubicin [PMID 29803840]; lead(0) [PMID 28903495]; lipopolysaccharide [PMID 26667767, 35811015]; methapyrilene [PMID 30157460]; methylmercury chloride [PMID 28001369]; nickel atom [PMID 24768652, 25583101]; ozone [PMID 35430440]; paracetamol [PMID 26497421, 33387578].
MGAT4A is affected by phenylmercury acetate [PMID 26272509, 27188386]; potassium chromate [PMID 22714537]; propanal [PMID 26079696]; sodium arsenite [PMID 17879257, 34032870, 35314868, 37682722]; succimer [PMID 26378955]; sunitinib [PMID 31533062]; trichostatin A [PMID 24935251, 26272509, 27188386]; valproic acid [PMID 24935251, 25979313, 29154799].